Relations of Homo sapiens POLR2F in Comparative Toxicogenomics Database, through Pathway Commons
This database curates links between chemicals and genes. Its gene-to-gene pairs are inferred by rule, often only because both genes are linked to the same chemical, so the cited papers may not show a direct effect.

POLR2F has its state changed by AQP7 [PMID 11972053, 32406909]; AQP9 [PMID 11972053, 19341753, 32406909]; AS3MT [PMID 28537708, 32406909]; CTSL [PMID 23968587, 32406909]; GSTO1 [PMID 16930657, 32406909]; PNP [PMID 12928150, 19248796, 32406909]; SLCO1B1 [PMID 16479312, 32406909].
POLR2F is affected by Arsenic Trioxide [PMID 30093655]; CH-223191 [PMID 28655636]; aflatoxin B1 [PMID 27153756]; all-trans-retinoic acid [PMID 7501971, 17851529, 22879880, 30093655]; aristolochic acid A [PMID 33212167]; arsenite(3-) [PMID 32406909]; benzo[a]pyrene [PMID 30157460]; benzo[e]pyrene [PMID 30157460]; carbamazepine [PMID 24752500]; chloropicrin [PMID 26352163]; cobalt dichloride [PMID 19376846]; copper(II) sulfate [PMID 19549813]; cyclosporin A [PMID 25562108]; diazinon [PMID 22964155]; diclofenac [PMID 24752500]; disodium selenite [PMID 18175754]; hydrogen peroxide [PMID 18951874]; methapyrilene [PMID 30157460]; sodium arsenite [PMID 34032870]; theophylline [PMID 18951874]; tunicamycin [PMID 22378314]; valproic acid [PMID 23179753].
POLR2F is in a complex with G3BP1.